# dTDP-D-olivose:3A-deolivosylpremithramycin-B D-olivosyltransferase
KEGG reaction R09352

Equation:
3A-Deolivosylpremithramycin B + dTDP-D-olivose <=> Premithramycin B + dTDP

Compounds:
dTDP (C00363, C10H16N2O11P2)
dTDP-D-olivose (C11923, C16H26N2O14P2)
Premithramycin B (C12388, C53H72O24)
3A-Deolivosylpremithramycin B (C18710, C47H62O21)

Substrate-product pairs:
dTDP / dTDP-D-olivose (RC00005)
Premithramycin B / 3A-Deolivosylpremithramycin B (RC00049)

Pathways:
Biosynthesis of type II polyketide products (map01057)
Metabolic pathways (map01100)
Biosynthesis of secondary metabolites (map01110)

Modules:
Mithramycin biosynthesis, 4-demethylpremithramycinone => mithramycin (M00782)

Enzymes:
(EC 2.4.1.-)

Orthologs:
glycosyltransferase (mtmGII, K15965)
